Mir219a-1 (MGI:MGI:3618753)
Organism: Mus musculus
Type: Gene Ontology causal activity model

Annotated activities:
- Mir219a-1 acts causally upstream of or within regulation of myelination [PMID 20223197]
- Mir219a-1 acts causally upstream of or within negative regulation of gene expression [PMID 20223197]
- Mir219a-1 acts causally upstream of or within positive regulation of oligodendrocyte differentiation [PMID 20223197]
- Mir219a-1 acts causally upstream of or within cellular response to leukemia inhibitory factor [PMID 20439489]
- Mir219a-1 acts causally upstream of or within cellular response to growth factor stimulus [PMID 20223197]
- Mir219a-1 acts causally upstream of or within negative regulation of cell population proliferation [PMID 20223197]
Other statements:
- Mir219a-1 (part of RISC complex) [PMID 23185045]